Curated chemical-gene interactions, Comparative Toxicogenomics Database
Organism: Homo sapiens

The compound results in decreased expression of mRNA:
- HSD3B2 (PMID 23065845)

Compound: pregnane glycoside (MeSH C574437)
